Reaction: H2O2 + Veratrole <-> 2 H2O + Oxidized donor (SABIO-RK)

Phanerochaete chrysosporium: lignin peroxidase (EC 1.11.1.14). Source: Mechanistic features of lignin peroxidase-catalyzed oxidation of substituted phenols and 1,2-dimethoxyarenes (PMID 12857756).
  H2O2 + Veratrole => Oxidized donor + H2O; rate law Michaelis-Menten; pH 3.5; concentration(unknown compound) 2e-07 M, concentration(H2O2) 0.0003 M, kcat 6.9 ± 1.3 s^-1, concentration(Veratrole) 0 to 0.002 M, Km(Veratrole) 0.00031 ± 0.00014 M